Pathway: glycine biosynthesis
Organism: Brucella melitensis biotype 2 (strain ATCC 23457)

Class: Amino-acid biosynthesis

Sub-pathway: glycine from L-serine
Step 1 of 1: Serine hydroxymethyltransferase, gene glyA (BMEA_A0804), UniProt C0RIA2, EC 2.1.2.1
  (6R)-5,10-methylene-5,6,7,8-tetrahydrofolate + glycine + H2O = (6S)-5,6,7,8-tetrahydrofolate + L-serine [RHEA:15481]
  Cofactors: pyridoxal 5'-phosphate
  Location: Cytoplasm
  Function: Catalyzes the reversible interconversion of serine and glycine with tetrahydrofolate (THF) serving as the one-carbon carrier. This reaction serves as the major source of one-carbon groups required for the biosynthesis of purines, thymidylate, methionine, and other important biomolecules. Also exhibits THF-independent aldolase activity toward beta-hydroxyamino acids, producing glycine and aldehydes, via a retro-aldol mechanism.
  Evidence for the pathway: by sequence model
